A drug group

## Class
- Antifungal
- DG01883  Imidazole antifungal

This drug group is Fenticonazole.
KEGG drug group DG00368

## Members
- D02582  Fenticonazole (INN)
- D02583  Fenticonazole nitrate (USAN)

## Comment
- ATC code: D01AC12 G01AF12
